Defective MMAB causes MMA, cblB type

Organism: Homo sapiens
Source: Reactome R-HSA-3359471

Defects in MMAB cause methylmalonic aciduria type cblB (cblB aka methylmalonic aciduria type B or vitamin B12 responsive methylmalonicaciduria of cblB complementation type; MIM:251110). Affected individuals have methylmalonic aciduria and episodes of metabolic ketoacidosis, despite a functional methylmalonyl CoA mutase. In severe cases, newborns become severely acidotic and may die if acidosis is not treated promptly (Dobson et al. 2002).
Evidence (PubMed): 12471062

Parent pathway: Defects in cobalamin (B12) metabolism

Steps:

1. Defective MMAB does not transfer adenosyl group from ATP to B12s
Failed reaction: it does not take place, and no products form. Normal inputs: B12s + ATP
Compartment: mitochondrial matrix
Defective catalyst: MMAB mutants, lacking its normal corrinoid adenosyltransferase activity (EC 2.5.1.17)
Mitochondrial cob(I)yrinic acid a,c-diamide adenosyltransferase (MMAB) is an enzyme involved in the adenosylation of cobalamin. MMAB transfers an adenosyl group from ATP to cob(I)alamin (B12s) to form adenosylcabalamin (AdoCbl) (Fan & Bobik 2008, Leal et al. 2003).
Defects in MMAB cause methylmalonic aciduria type cblB (cblB aka methylmalonic aciduria type B or vitamin B12-responsive methylmalonicaciduria of cblB complementation type; MIM:251110). Affected individuals have methylmalonic aciduria and episodes of metabolic ketoacidosis, despite a functional methylmalonyl CoA mutase. In severe cases, newborns become severely acidotic and may die if acidosis is not treated promptly (Dobson et al. 2002). The point mutations R186W, R191W and E193K result in very low levels of AdoCbl (Dobson et al. 2002).
Where:
  B12s = cob(I)alamin(1-)
  MMAB mutants = any of MMAB E193K, MMAB R186W, MMAB R191W
Evidence (PubMed): 12438653, 12514191, 18251506

Members (1): MMAB